Slc38a10 (MGI:MGI:1919305)
Organism: Mus musculus
Type: Gene Ontology causal activity model

Annotated activities:
- Slc38a10 acts causally upstream of or within bone development [PMID 22876197]